Regulon: pyrR regulon
Organism: Bacillus subtilis subsp. subtilis str. 168
Source: Abasy Atlas
Regulator gene: BSU15470, transcriptional attenuator and uracil phosphoribosyltransferase activity

Targets with both effects (10):
- pyrAB (BSU15520), pyrimidine-specific carbamoyl-phosphate synthetase (large subunit): weak evidence
- pyrAA (BSU15510), carbamoyl-phosphate synthase pyrimidine-specific small chain: weak evidence
- pyrR (BSU15470), bifunctional protein PyrR: weak evidence
- pyrP (BSU15480), uracil permease: weak evidence
- pyrK (BSU15530), dihydroorotate dehydrogenase B: weak evidence
- pyrF (BSU15550), orotidine 5'-phosphate decarboxylase: weak evidence
- pyrE (BSU15560), orotate phosphoribosyltransferase: weak evidence
- pyrD (BSU15540), dihydroorotate dehydrogenase B: weak evidence
- pyrC (BSU15500), dihydroorotase: weak evidence
- pyrB (BSU15490), aspartate carbamoyltransferase: weak evidence
